NME1 (non-metastatic cells 1, protein (NM23A) expressed in)
Signalling relations curated in SPIKE. Organism: Homo sapiens.

- Upstream: MYC activates (+) NME1 by transcription regulation. MYC putative target genes [Zeller 2006, PMID 17093053] [Godfried 2002, PMID 11960382]
- Upstream: SET inhibits (-) NME1 by physical interaction [Ch?vez-Gal?n 2009, PMID 19254476]
- Upstream: ESR1 activates (+) NME1 by transcription regulation [Charpentier 2000, PMID 11085516]
- Downstream: NME1 activates (+) DNA fragmentation [Ch?vez-Gal?n 2009, PMID 19254476]
- Interacts with: NME3 (IP) [PMID 16189514, 16713569]; NME4 (IP) [PMID 16189514]; NME2 [PMID 17314099]; NME1 (Y2H) [PMID 10602478, 16189514]; NME1 (Y2H) [PMID 10602478, 16189514]; APEX1 (IP) [PMID 16189514]; ITGB1 (IP) [PMID 16189514]; MCF2 [PMID 18470881]; RORA (IP) [PMID 16713569]; MEN1 (IP) [PMID 16997566]; GORASP2 (IP) [PMID 16189514, 16713569]; STRAP (Y2H) [PMID 17314099]; FXR2 (Y2H) [PMID 19060904]; POLR1C (IP) [PMID 16189514]; SET (IP) [PMID 16189514]; NIF3L1 (Y2H) [PMID 19060904]; TGM2 (IP) [PMID 19619546]; TERF1 (Y2H) [PMID 11701125]; NTAQ1 (Y2H) [PMID 16189514, 17145710]